Transcription Factor Activity Mapping of a Tissue-Specific in vivo Gene Regulatory Network
Transcription Factor Activity Mapping of a Tissue-Specific in vivo Gene Regulatory Network. Lesley T. MacNeil, et al. Cell Syst. ;1(2):152-162. PMC4584425, F7

(A) Cartoon depicting a hypothetical cellular pathway (left), the regulatory interactions it would confer (middle), and the resulting predicted hierarchy with terminal nodes (right).(B) Paths leading to physical interactions displayed by promoter. Only promoters for which we identified interactions that were both physical and regulatory in the Intestinal Hierarchical TF model are shown. Color indicates target gene, colored lines indicate regulatory paths in the model that include TFs that physically interact with the target promoter. All TFs connected by a colored line act as regulators of the indicated (by color) target genes. TFs that represent the last node in a regulatory path to the target gene (terminal nodes) are boxed. Not all paths leading to the NHR-10 super-node are colored for visual clarity (some red and orange lines have been removed).
